Turning Off AKT: PHLPP as a Drug Target
Turning Off AKT: PHLPP as a Drug Target. Alexandra C. Newton, et al. Annu Rev Pharmacol Toxicol. ;54:537-558. PMC4082184, F4

mTORC1 activation in cancer results in increased protein translation needed for cell growth and proliferation (black arrows). When mTORC1 signaling is strong, mTORC1 activates three tumor suppressive responses (red arrows) that attenuate the pathway via 1] increasing PHLPP or 2] irreversibly arrest the cell by increasing p53. In prostate, androgen receptor (AR) is activated by RTK signaling and limits AKT signaling through FKBP5-mediated increase in PHLPP activity towards AKT. The pathway’s tumor suppressive feedbacks can be inadvertently blocked by therapeutics (green arrows). First, AR blockade by hormone therapy inhibits PHLPP suppression of AKT, thus activating AKT. Second, mTORC1-targeting kinase inhibitors such as rapalogs block three known negative feedbacks: S6 kinase-dependent negative feedback loop to PI3K signaling via RTKs, mTORC1-dependent increase in PHLPP levels, and mTORC1-dependent increases in p53 levels.
